TRAM-34
KEGG compound C13784
Also called: 1-[(2-Chlorophenyl)diphenylmethyl]-1H-pyrazole

## Properties
* Formula: C22H17ClN2
* Exact mass: 344.108
* Mol weight: 344.8368

## Cross-references
* PubChem: 854029
* ChEBI: 34990
* NIKKAJI: J1.388.964C
